UDP-D-galactose + Lc3Cer <=> UDP + Lc4Cer
KEGG reaction R06006

## Equation
UDP-D-galactose + Lc3Cer <=> UDP + Lc4Cer

## Pathways
* Glycosphingolipid biosynthesis - lacto and neolacto series (map00601)
* Metabolic pathways (map01100)

## Modules
* Glycosphingolipid biosynthesis, lacto-series, LacCer => Lc4Cer (M00070)

## Enzymes
* N-acetyl-beta-D-glucosaminide beta-(1,3)-galactosyltransferase (EC 2.4.1.86)

## Orthologs
* beta-1,3-galactosyltransferase 5 (B3GALT5, K03877): human B3GALT5
* beta-1,3-galactosyltransferase 1 (B3GALT1, K07819): human B3GALT1
* beta-1,3-galactosyltransferase 2 (B3GALT2, K07820): human B3GALT2

## Comment
* Same as: R04610
